Reaction catalysed:
- 5,6-dihydrouridine 5'-phosphate + diphosphate = 5,6-dihydrouracil + 5-phospho-alpha-D-ribose 1-diphosphate
Rhea reactions: 5,6-dihydrouridine 5'-phosphate + diphosphate = 5,6-dihydrouracil + 5-phospho-alpha-D-ribose 1-diphosphate (RHEA:10232)

This is EC 2.4.2.20, dioxotetrahydropyrimidine phosphoribosyltransferase.
Other names: dioxotetrahydropyrimidine-ribonucleotide diphosphorylase; dioxotetrahydropyrimidine-ribonucleotide pyrophosphorylase
Class: Transferases (EC 2.-.-.-) > Glycosyltransferases (EC 2.4.-.-) > Pentosyltransferases (EC 2.4.2.-)
Comments:
- Acts, in the reverse direction, on uracil and other pyrimidines and pteridines containing a 2,4-diketo structure.
